4-chloronitrobenzene degradation

Organisms with evidence: Comamonas testosteroni CNB-1
Source: MetaCyc

Identifier: PWY-5645
Synonyms: 4-chloronitrobenzene degradation,1-chloro-4-nitrobenzene degradation
Pathway class: Nitrobenzene Degradation
Expected taxonomic range: Bacteria

Reaction steps:
1. 1-chloro-4-nitrobenzene + NADPH + H+ => 1-chloro-4-nitrosobenzene + NADP+ + H2O (RXN-18438)
   enzyme: nitrobenzene nitroreductase [Comamonas testosteroni], encoded by cnbA
2. 1-chloro-4-nitrosobenzene + NADPH + H+ => 1-chloro-4-hydroxylaminobenzene + NADP+ (RXN-8834)
   enzyme: nitrobenzene nitroreductase [Comamonas testosteroni], encoded by cnbA
3. 1-chloro-4-hydroxylaminobenzene => 2-amino-5-chlorophenol (EC 5.4.4.1; RXN-8835)
   enzyme: 1-chloro-4-hydroxylaminobenzene mutase, gene not recorded
   enzyme: 1-chloro-4-hydroxylaminobenzene mutase [Comamonas testosteroni], encoded by cnbB
4. 2-amino-5-chlorophenol + oxygen => (2Z,4Z)-2-amino-5-chloro-6-oxohexa-2,4-dienoate + H+ (EC 1.13.11.76; RXN-8836)
   enzyme: 2-amino-5-chlorophenol 1,6-dioxygenase [Comamonas testosteroni], encoded by cnbCb (Q6J1Z6) + cnbCa (Q6J1Z5); activated by 2-aminophenol (allosteric)
5. (2Z,4Z)-2-amino-5-chloro-6-oxohexa-2,4-dienoate + NAD+ + H2O => (2Z,4Z)-2-amino-5-chlorohexa-2,4-dienedioate + NADH + 2 H+ (EC 1.2.1.32; RXN-8837)
   enzyme: 2-amino-5-chloromuconate semialdehyde dehydrogenase [Comamonas testosteroni], encoded by cnbD (Q38M39)
6. (2Z,4Z)-2-amino-5-chlorohexa-2,4-dienedioate + H2O + H+ => (2Z,4Z)-2-chloro-5-hydroxyhexa-2,4-dienedioate + ammonium (EC 3.5.99.11; RXN-8838)
   enzyme: 2-amino-5-chloromuconate deaminase, gene not recorded (protein 2-aminomuconate deaminase)
   enzyme: 2-amino-5-chloromuconate deaminase [Comamonas testosteroni], encoded by cnbZ
7. (2Z,4Z)-2-chloro-5-hydroxyhexa-2,4-dienedioate => (3E)-2-chloro-5-oxohex-3-enedioate (EC 5.3.2.6; RXN-10245)
   enzyme: 2-hydroxy-5-chloromuconate tautomerase [Comamonas testosteroni], encoded by cnbG (Q38M36)
8. (3E)-2-chloro-5-oxohex-3-enedioate + H+ => (3E)-5-chloro-2-oxopent-3-enoate + CO2 (EC 4.1.1.77; RXN-10246)
   enzyme: 2-oxopent-5-chloro-3-enoate decarboxylase [Comamonas testosteroni], encoded by cnbF (Q38M37)
9. (3E)-5-chloro-2-oxopent-3-enoate + H2O => 5-chloro-4-hydroxy-2-oxopentanoate (EC 4.2.1.80; RXN-10381)
   enzyme: 2-oxo-5-chloro-4-pentenoate hydratase [Comamonas testosteroni], encoded by cnbE (Q38M38)

Genes (9): cnbA, cnbB, cnbCb, cnbCa, cnbD, cnbZ, cnbG, cnbF, cnbE
